SUMO E3 ligases SUMOylate target proteins

Organism: Homo sapiens
Source: Reactome R-HSA-3108232; GO: protein sumoylation (GO:0016925)

SUMO proteins are conjugated to lysine residues of target proteins via an isopeptide bond with the C-terminal glycine of SUMO (reviewed in Zhao 2007, Gareau and Lima 2010, Hannoun et al. 2010, Citro and Chiocca 2013, Yang and Chiang 2013). Proteomic analyses indicate that SUMO is conjugated to hundreds of proteins and most targets of SUMOylation are nuclear (Vertegal et al. 2006, Bruderer et al. 2011, Tatham et al. 2011, Da Silva et al. 2012, Becker et al. 2013). Within the nucleus SUMOylation targets include transcription factors (TFs), transcription cofactors (TCs), intracellular (nuclear) receptors, RNA binding proteins, RNA splicing proteins, polyadenylation proteins, chromatin organization proteins, DNA replication proteins, DNA methylation proteins, DNA damage response and repair proteins, immune response proteins, SUMOylation proteins, and ubiquitinylation proteins. Mitochondrial fission proteins are SUMOylated at the mitochondrial outer membrane.
UBE2I (UBC9), the E2 activating enzyme of the SUMO pathway, is itself also a SUMO E3 ligase. Most SUMOylation reactions will proceed with only the substrate protein and the UBE2I:SUMO thioester conjugate. The rates of some reactions are further enhanced by the action of other E3 ligases such as RANBP2. These E3 ligases catalyze SUMO transfer to substrate by one of two basic mechanisms: they interact with both the substrate and UBE2I:SUMO thus bringing them into proximity or they enhance the release of SUMO from UBE2I to the substrate.
In the cell SUMO1 is mainly concentrated at the nuclear membrane and in nuclear bodies. Most SUMO1 is conjugated to RANGAP1 near the nuclear pore. SUMO2 is at least partially cytosolic and SUMO3 is located mainly in nuclear bodies. Most SUMO2 and SUMO3 is unconjugated in unstressed cells and becomes conjugated to target proteins in response to stress (Golebiowski et al. 2009). Especially notable is the requirement for recruitment of SUMO to sites of DNA damage where conjugation to targets seems to coordinate the repair process (Flotho and Melchior 2013).
Several effects of SUMOylation have been described: steric interference with protein-protein interactions, interference with other post-translational modifications such as ubiquitinylation and phosphorylation, and recruitment of proteins that possess a SUMO-interacting motif (SIM) (reviewed in Zhao 2007, Flotho and Melchior 2013, Jentsch and Psakhye 2013, Yang and Chiang 2013). In most cases SUMOylation inhibits the activity of the target protein.
The SUMOylation reactions included in this module have met two criteria: They have been verified by assays of individual proteins (as opposed to mass proteomic assays) and the effect of SUMOylation on the function of the target protein has been tested.
PMID: 23503365, 21102611, 23746258, 17000644, 22811915, 21252943, 17763827, 23277067, 24273646, 19471022, 24016193, 20674646, 21693764

Part of: SUMOylation
Contains the pathways:
- SUMOylation of transcription factors
- SUMOylation of DNA methylation proteins
- SUMOylation of chromatin organization proteins
- SUMOylation of intracellular receptors
- SUMOylation of SUMOylation proteins
- SUMOylation of RNA binding proteins
- SUMOylation of nuclear envelope proteins
- SUMOylation of transcription cofactors
- SUMOylation of DNA replication proteins
- SUMOylation of ubiquitinylation proteins
- SUMOylation of immune response proteins
- SUMOylation of DNA damage response and repair proteins

Participating genes (sub-pathways included) (170): AAAS, AR, AURKA, AURKB, BIRC5, BLM, BMI1, BRCA1, CASP8AP2, CBX2, CBX4, CBX5, CBX8, CDCA8, CDKN2A, CETN2, CHD3, CREBBP, CTBP1, DAXX, DDX17, DDX5, DNMT1, DNMT3A, DNMT3B, EID3, EIF2AK2, EP300, ESR1, FOXL2, H4C1, HDAC1, HDAC2, HDAC4, HDAC7, HERC2, HIC1, HIPK2, HNRNPC, HNRNPK, IKBKE, IKBKG, INCENP, ING2, L3MBTL2, MBD1, MDC1, MDM2, MITF, MRTFA, MTA1, NCOA1, NCOA2, NCOR2, NDC1, NFKB2, NFKBIA, NOP58, NPM1, NR1H2, NR1H3, NR1H4, NR1I2, NR2C1, NR3C1, NR3C2, NR4A2, NR5A1, NR5A2, NRIP1, NSMCE1, NSMCE2, NSMCE3, NSMCE4A, NUP107, NUP133, NUP153, NUP155, NUP160, NUP188, NUP205, NUP210, NUP214, NUP35, NUP37, NUP42, NUP43, NUP50, NUP54, NUP58, NUP62, NUP85, NUP88, NUP93, NUP98, PARK7, PARP1, PCGF2, PCNA, PGR, PHC1, PHC2, PHC3, PIAS1, PIAS2, PIAS3, PIAS4, PML, POM121, POM121C, PPARA, PPARG, PPARGC1A, RAD21, RAD52, RAE1, RANBP2, RANGAP1, RARA, RELA, RING1, RNF168, RNF2, RORA, RPA1, RXRA, SAFB, SATB1, SATB2, SCMH1, SEC13, SEH1L, SIN3A, SMC1A, SMC3, SMC5, SMC6, SP100, SP3, STAG1, STAG2, SUMO1, SUMO2, SUMO3, SUZ12, TDG, TFAP2A, TFAP2B, TFAP2C, THRA, THRB, TOP1, TOP2A, TOP2B, TOPORS, TP53, TP53BP1, TPR, TRIM27, TRIM28, UBE2I, UHRF2, VDR, VHL, WRN, XPC, XRCC4, ZBED1, ZBTB35, ZNF350